Causal activity model. Organism: Saccharomyces cerevisiae S288C.

1. ubiquitin binding, enabled by CUE3 [direct assay: PMID 12628920]
   occurs in: cytoplasm [PMID 14562095]
   part of: rescue of stalled cytosolic ribosome [PMID 28757607]
2. activity of CUE3 [genetic interaction: PMID 36627279]
   part of: GO:7770113 [PMID 36627279]

Gene products: CUE3

Model: enabled by CUE3 Scer